Arginine biosynthesis in Sungouiella intermedia
Subsystem of sintGEM, a genome-scale metabolic model of Sungouiella intermedia. It holds 22 reactions and 15 genes.

- ATP + N-acetyl-L-glutamate -> ADP + N-acetyl-L-gamma-glutamyl phosphate in the mitochondrion. acetylglutamate kinase (EC 1.2.1.38, 2.7.2.8), encoded by YER069W [Seq_2968].
- H+ + N-acetyl-L-gamma-glutamyl phosphate + NADPH -> 2-acetamido-5-oxopentanoate + NADP(+) + phosphate in the mitochondrion. N-acetyl-g-glutamyl-phosphate reductase (EC 1.2.1.38, 2.7.2.8), encoded by YER069W [Seq_2968].
- 2-acetamido-5-oxopentanoate + L-glutamate -> 2-oxoglutarate + N(2)-acetyl-L-ornithine in the mitochondrion. acteylornithine transaminase (EC 2.6.1.11), encoded by YOL140W [Seq_1772].
- 2-oxoglutarate + L-alanine <-> L-glutamate + pyruvate in the mitochondrion. L-alanine transaminase (EC 2.6.1.2), encoded by YLR089C [Seq_3825].
- L-glutamate + oxaloacetate -> 2-oxoglutarate + L-aspartate in the mitochondrion. aspartate transaminase (EC 2.6.1.1), encoded by YKL106W [Seq_985]. PMID 1482685.
- 2-oxoglutarate + erythro-4-hydroxy-L-glutamic acid -> 4-hydroxy-2-oxoglutarate + L-glutamate in the mitochondrion. L-erythro-4-hydroxyglutamate:2-oxoglutarate aminotransferase (EC 2.6.1.1), encoded by YKL106W [Seq_985].
- acetyl-CoA + L-glutamate <-> CoA + H+ + N-acetyl-L-glutamate in the mitochondrion. N-acteylglutamate synthase (EC 2.3.1.1, 2.3.1.35), encoded by YJL071W [Seq_4641] or YMR062C [Seq_3436].
- L-glutamate + N(2)-acetyl-L-ornithine -> N-acetyl-L-glutamate + ornithine in the mitochondrion. ornithine transacetylase (EC 2.3.1.1, 2.3.1.35), encoded by YMR062C [Seq_3436].
- 3 H+ + H2O + urea-1-carboxylic acid -> 2 ammonium + 2 CO2 in the cytoplasm. allophanate hydrolase (EC 3.5.1.54, 6.3.4.6), encoded by YBR208C [Seq_5039].
- H2O + L-arginine -> ornithine + urea in the cytoplasm. arginase (EC 3.5.3.1), encoded by YPL111W [Seq_4807].
- carbamoyl phosphate + ornithine -> H+ + L-citrulline + phosphate in the cytoplasm. ornithine carbamoyltransferase (EC 2.1.3.3), encoded by YJL088W [Seq_3734].
- ATP + L-aspartate + L-citrulline <-> (N(omega)-L-arginino)succinic acid + AMP + diphosphate + H+ in the cytoplasm. argininosuccinate synthase (EC 6.3.4.5), encoded by YOL058W [Seq_269]. PMID 35347.
- (N(omega)-L-arginino)succinic acid <-> fumarate + L-arginine in the cytoplasm. argininosuccinate lyase (EC 4.3.2.1), encoded by YHR019C [Seq_1799] or YHR019C [Seq_3591].
- ATP + bicarbonate + urea -> ADP + H+ + phosphate + urea-1-carboxylic acid in the cytoplasm. urea carboxylase (EC 3.5.1.54, 6.3.4.6), encoded by YBR208C [Seq_5039].
- 2-oxoglutarate + L-aspartate <-> L-glutamate + oxaloacetate in the cytoplasm. aspartate transaminase (EC 2.6.1.1), encoded by YLR027C [Seq_4704] or YKL106W [Seq_985]. PMID 1859361.
- H2O + L-glutamate + NAD -> 2-oxoglutarate + ammonium + H+ + NADH in the cytoplasm. glutamate dehydrogenase (NAD) (EC 1.4.1.2), encoded by YDL215C [Seq_2549]. PMID 14554197.
- 2-oxoglutarate + ammonium + H+ + NADPH -> H2O + L-glutamate + NADP(+) in the cytoplasm. glutamate dehydrogenase (NADP) (EC 1.4.1.4), encoded by YAL062W [Seq_1203].
- ammonium + ATP + L-glutamate -> ADP + H+ + L-glutamine + phosphate in the cytoplasm. glutamine synthetase (EC 6.3.1.2), encoded by YPR035W [Seq_2901]. PMID 9611819.
- 2-oxoglutarate + erythro-4-hydroxy-L-glutamic acid -> 4-hydroxy-2-oxoglutarate + L-glutamate in the cytoplasm. L-erythro-4-hydroxyglutamate:2-oxoglutarate aminotransferase (EC 2.6.1.1), encoded by YLR027C [Seq_4704].
- 2-oxoglutarate + L-aspartate <-> L-glutamate + oxaloacetate in the peroxisome. aspartate transaminase (EC 2.6.1.1), encoded by YLR027C [Seq_4704]. PMID 9288922.
- 3-(4-hydroxyphenyl)pyruvate + L-glutamate -> 2-oxoglutarate + L-tyrosine in the peroxisome. tyrosine transaminase (EC 2.6.1.1), encoded by YLR027C [Seq_4704].
- 2-oxoglutarate + erythro-4-hydroxy-L-glutamic acid -> 4-hydroxy-2-oxoglutarate + L-glutamate in the peroxisome. L-erythro-4-hydroxyglutamate:2-oxoglutarate aminotransferase (EC 2.6.1.1), encoded by YLR027C [Seq_4704].

Genes: YER069W, YOL140W, YBR208C, YPL111W, YHR019C, YOL058W, YLR027C, YKL106W, YDL215C, YAL062W, YPR035W, YLR089C, YJL071W, YMR062C, YJL088W